A KEGG ortholog group

Pathways
ABC transporters (map02010)

Functional classification
KEGG Orthology (KO) > Brite Hierarchies > Protein families: signaling and cellular processes > Transporters
Transporters > ABC transporters, prokaryotic type > ABC-2 type and other transporters > Capsular polysaccharide transporter

The ortholog described above: capsular polysaccharide transport system permease protein
KEGG ortholog K10107
Symbol: kpsE

Cross-references
COG: COG3524
TC: 8.A.4

References
Frosch M et al. Evidence for a common molecular origin of the capsule gene loci in gram-negative bacteria expressing group II capsular polysaccharides. Mol Microbiol 5:1251-63 (1991) PMID:1659649
